Relations of Homo sapiens GATA4 in PhosphoSitePlus, through Pathway Commons

GATA4 has its phosphorylation controlled by CDK4 [PMID 21447557]; PRKACA [PMID 16109788, 26946174]; PRKG1 [PMID 16109788, 26946174].